TPR
Type: protein
Organism: Homo sapiens
Identifier: P12270
Protein name: Nucleoprotein TPR

Curated causal relations that act on it:
1. MAPK1 (Mitogen-activated protein kinase 1) up-regulates TPR by phosphorylation at Ser2155 (GFAEAIHsPQVAGVP), Thr2214 (GGRSVPTtPLQVAAP), Thr2137 (EDRTVPStPTLVVPH), Thr2116 (VGRGLQLtPGIGGMQ).
  Evidence (PMID 18794356; Homo sapiens): Tpr is phosphorylated by erk2 at four different sites. / because phosphorylation of tpr by activated erk stabilizes their interaction, we hypothesize that this phosphorylation is not part of a signal amplification cascade but rather positions activated erk to perform a continuing function in the nuclear pore.